Reactions and enzymes of one metabolic pathway
- creatininase (EC 3.5.2.10): creatinine + H2O = creatine
   note: natural substrates
   ids: KEGG R01884; MetaCyc CREATININASE-RXN; SABIO-RK 1944; BRENDA BR19257
- sarcosine dehydrogenase (EC 1.5.8.3) [Homo sapiens SARDH; Mus musculus Sardh]: sarcosine + H2O + oxidized electron-transfer flavoprotein + H+ = glycine + formaldehyde + reduced electron-transfer flavoprotein
   note: natural substrates, generic, protein
   ids: MetaCyc SARCOSINE-DEHYDROGENASE-RXN
- creatinase (EC 3.5.3.3): creatine + H2O = sarcosine + urea
   note: natural substrates
   ids: KEGG R01566; MetaCyc CREATINASE-RXN; BRENDA BR29522
- sarcosine oxidase (formaldehyde-forming) (EC 1.5.3.1) [Homo sapiens PIPOX; Mus musculus Pipox; Arabidopsis thaliana At2g24580]; 4-methylaminobutanoate oxidase (formaldehyde-forming) (EC 1.5.3.19); no enzyme assigned: sarcosine + H2O + O2 = glycine + formaldehyde + H2O2
   note: natural substrates
   ids: KEGG R00610; MetaCyc SARCOX-RXN; SABIO-RK 1001; BRENDA BR36905
Gene names in square brackets are Swiss-Prot proteins with that EC number.

Pathway: creatinine degradation I (MetaCyc pathway; reactions matched in BKMS-react)